Organism: Mus musculus
Source: iPTMnet
Note: the organism is that of the substrates

Substrates (methylation sites) (4):
- H4c1 (H4 clustered histone 1): R4 (UniProt); PMID 16699504
- Cd79a (CD79A antigen (immunoglobulin-associated alpha)): R198 (UniProt); PMID 20231378
- Alyref2 (Aly/REF export factor 2): R166 (UniProt); R173 (UniProt); R181 (UniProt); R188 (UniProt); PMID 20129943
- Foxo1 (forkhead box O1): R248 (UniProt); R250 (UniProt); PMID 18951090

Enzyme: PRMT1
